2-[(2-aminoethylcarbamoyl)methyl]-2-hydroxybutanedioate (cpd38327) in ModelSEED biochemistry

formula C8H13N2O6, charge -1; SMILES [NH3+]CCNC(=O)CC(O)(CC(=O)[O-])C(=O)[O-]; InChIKey KQWWDTIPDRWKGZ-QMMMGPOBSA-M

ChEBI 142970

Formed in:
- H+ + 2-[(L-alanin-3-ylcarbamoyl)methyl]-2-hydroxybutanedioate => CO2 + 2-[(2-aminoethylcarbamoyl)methyl]-2-hydroxybutanedioate (rxn54615)
Consumed in:
- ATP + L-2,3-Diaminopropionate + 2-[(2-aminoethylcarbamoyl)methyl]-2-hydroxybutanedioate <=> PPi + AMP + 2-[(L-alanin-3-ylcarbamoyl)methyl]-3-(2-aminoethylcarbamoyl)-2-hydroxypropanoate (rxn54617)